MNXR205401: reaction in the MetaNetX namespace

Reaction: nonadecanoyl-CoA + (S)-carnitine = O-nonadecanoylcarnitine + CoA
Mass and charge balanced.
Compounds:
- nonadecanoyl-CoA (MNXM1103983; chebi:75105), C40H68N7O17P3S, charge -4, SMILES CCCCCCCCCCCCCCCCCCC(=O)SCCNC(=O)CCNC(=O)[C@H](O)C(C)(C)COP(=O)([O-])OP(=O)([O-])OC[C@H]1O[C@@H](N2C=NC3=C2N=CN=C3N)[C@H](O)[C@@H]1OP(=O)([O-])[O-]
- (S)-carnitine (MNXM1105736; chebi:11060), C7H15NO3, charge 0, SMILES C[N+](C)(C)C[C@@H](O)CC(=O)[O-]
- O-nonadecanoylcarnitine (MNXM1364040; chebi:137651), C26H51NO4, charge 0, SMILES CCCCCCCCCCCCCCCCCCC(=O)OC(CC(=O)[O-])C[N+](C)(C)C
- CoA (MNXM727276; chebi:57287), C21H32N7O16P3S, charge -4, SMILES CC(C)(COP(=O)([O-])OP(=O)([O-])OC[C@H]1O[C@@H](N2C=NC3=C2N=CN=C3N)[C@H](O)[C@@H]1OP(=O)([O-])[O-])[C@@H](O)C(=O)NCCC(=O)NCCS

The same reaction in each source database:
- VMH HMR_2675: Coenzyme A + Nonadecanoylcarnitine => L-Carnitine + Nonadecanoyl Coenzyme A
- VMH HMR_2677: Coenzyme A + Nonadecanoylcarnitine => L-Carnitine + Nonadecanoyl Coenzyme A
- VMH HMR_2836: Coenzyme A + Nonadecanoylcarnitine => L-Carnitine + Nonadecanoyl Coenzyme A
